Organism: Homo sapiens

Regulation collected from pathway and interaction resources:
Binding partners, no direction known: ENKD1 [HuRI, IntAct; PMID 25416956, 32296183]

Intercellular roles and location: intracellular

Target: SPSB3
Identifier: Q6PJ21
Protein name: SPRY domain-containing SOCS box protein 3